Relations of Homo sapiens LINC02649 in Comparative Toxicogenomics Database, through Pathway Commons

LINC02649 is affected by BKM120 [PMID 36139627]; bisphenol F [PMID 31601247]; fulvestrant [PMID 31601247]; sotorasib [PMID 36139627]; trametinib [PMID 36139627].